Positive regulation of (Transcription of SOCS by STAT dimer) in JAK STAT pathway ( JAK-STAT pathway and regulation pathway Diagram )

Organism: Homo sapiens
Source: INOH (Pathway Commons 12) MI0018015

References, PMID: 9153303

Steps (the source gives no order):

Step 1. Phosphorylation reaction
Equation: STAT dimer_Yp [nucleus] => STAT dimer_Yp_Sp [chromatin]
Enzyme or catalyst: Serine kinase [nucleus]
Where:
  STAT dimer_Yp = complex of STAT_Yp {phosphorylated}, STAT_Yp {phosphorylated}
  STAT_Yp: any of STAT1, STAT2, STAT3, STAT4, STAT5B, STAT5A, STAT6
  STAT dimer_Yp_Sp = complex of STAT_Yp_Sp {2 x phosphorylated}, STAT_Yp_Sp {2 x phosphorylated}
  STAT_Yp_Sp: any of STAT1, STAT2, STAT3, STAT4, STAT5B, STAT5A, STAT6
  Serine kinase: any of MAP4K3, AKT1, MAPK7, MAP2K5, ACVR1, MAP2K2, MKNK1, PDPK1, AMHR2, PAK1, GRK3, CSNK1E, TGFBR1, ACVR1B, PRKAB1, BMPR1A, PRKCQ, CDK4, MAPK10, MAPK12, PRKAA2, MAPKAPK3, IRAK1, MAPK11, RAF1, PAK5, MAPKAPK2, CDK2, PAK4, PRKAG1, PRKACB, KDR, BRAF, CDK1, TYK2, CSNK1D, PRKG1, CSNK1A1, JAK2, PRKCB, PAK6, MAP3K3, JAK3, PDGFRB, MNAT1, CCNH, FLT4, PRKAB2, GRK4, KIT, IKBKB, BTK, SYK, BMPR2, ZAP70, PRKACG, AKT3, PRKACA, MAP3K10, FGFR3, ACVRL1, PDGFRA, IKBKE, MAP2K1, PRKCH, BMPR1B, CHUK, LTK, GRK6, CSNK1G3, MET, MAP3K14, FGFR4, RIPK3, MAPK1, IKBKG, FLT1, IGF1R, PRKAR2B, PRKAR1B, PRKG2, MAP3K1, MAP2K7, MAP2K3, MAP3K12, MAP4K2, MTOR, IRAK4, RIPK2, ACVR2B, PRKAA1, PLK1, RPS6KA2, NTRK1, ARAF, WEE1, TEC, ACVR2A, MAP3K11, FYN, ALK, LCK, CAMK2D, CAMK2G, CAMK2B, PRKAR2A, TGFBR2, RIPK1, PRKCA, CDK9, CSNK1G2, CSNK1G1, INSR, MAP3K2, MAP3K8, PRKCZ, RPS6KB2, MAPK14, MAP3K7, PTK2B, PTK2, MOS, PRKCI, CSK, MAPK3, EGFR, SRC, MAP3K9, CDK7, GFRA1, MAP3K5, MAPK13, JAK1, FGFR2, ITK, CAMK2A, IRAK2, MAP3K21, GRK2, RPS6KB1, MAPKAPK5, CDC7, MAP2K4, MAPK9, MAPK8, PRKAR1A, GRK5, MAP3K13, PRKAG2, GRK7, PRKAG3, RYK, GSK3B, GSK3A, PRKCG, RPS6KA6, RPS6KA3, CDK5, CDK6, NGFR, CDK8, CDK3, FGFR1, MAP2K6, PLK3, NLK, PRKCE, PAK2, RPS6KA1, AKT2, PRKCD
References, PMID: 9153303

Step 2. Phosphorylation reaction
Equation: STAT3 dimer_Yp => STAT3 dimer_Yp_Sp
Compartment: chromatin
Enzyme or catalyst: Serine kinase [nucleus]
Where:
  STAT3 dimer_Yp = complex of STAT3_Yp {phosphorylated at 705}, STAT3_Yp {phosphorylated at 705}
  STAT3_Yp: any of STAT3
  STAT3 dimer_Yp_Sp = complex of STAT3_Yp_Sp {phosphorylated at 757, phosphorylated at 705}, STAT3_Yp_Sp {phosphorylated at 757, phosphorylated at 705}
  STAT3_Yp_Sp: any of STAT3
References, PMID: 9153303

Genes (178): ACVR1, ACVR1B, ACVR2A, ACVR2B, ACVRL1, AKT1, AKT2, AKT3, ALK, AMHR2, ARAF, BMPR1A, BMPR1B, BMPR2, BRAF, BTK, CAMK2A, CAMK2B, CAMK2D, CAMK2G, CCNH, CDC7, CDK1, CDK2, CDK3, CDK4, CDK5, CDK6, CDK7, CDK8, CDK9, CHUK, CSK, CSNK1A1, CSNK1D, CSNK1E, CSNK1G1, CSNK1G2, CSNK1G3, EGFR, FGFR1, FGFR2, FGFR3, FGFR4, FLT1, FLT4, FYN, GFRA1, GRK2, GRK3, GRK4, GRK5, GRK6, GRK7, GSK3A, GSK3B, IGF1R, IKBKB, IKBKE, IKBKG, INSR, IRAK1, IRAK2, IRAK4, ITK, JAK1, JAK2, JAK3, KDR, KIT, LCK, LTK, MAP2K1, MAP2K2, MAP2K3, MAP2K4, MAP2K5, MAP2K6, MAP2K7, MAP3K1, MAP3K10, MAP3K11, MAP3K12, MAP3K13, MAP3K14, MAP3K2, MAP3K21, MAP3K3, MAP3K5, MAP3K7, MAP3K8, MAP3K9, MAP4K2, MAP4K3, MAPK1, MAPK10, MAPK11, MAPK12, MAPK13, MAPK14, MAPK3, MAPK7, MAPK8, MAPK9, MAPKAPK2, MAPKAPK3, MAPKAPK5, MET, MKNK1, MNAT1, MOS, MTOR, NGFR, NLK, NTRK1, PAK1, PAK2, PAK4, PAK5, PAK6, PDGFRA, PDGFRB, PDPK1, PLK1, PLK3, PRKAA1, PRKAA2, PRKAB1, PRKAB2, PRKACA, PRKACB, PRKACG, PRKAG1, PRKAG2, PRKAG3, PRKAR1A, PRKAR1B, PRKAR2A, PRKAR2B, PRKCA, PRKCB, PRKCD, PRKCE, PRKCG, PRKCH, PRKCI, PRKCQ, PRKCZ, PRKG1, PRKG2, PTK2, PTK2B, RAF1, RIPK1, RIPK2, RIPK3, RPS6KA1, RPS6KA2, RPS6KA3, RPS6KA6, RPS6KB1, RPS6KB2, RYK, SRC, STAT1, STAT2, STAT3, STAT4, STAT5A, STAT5B, STAT6, SYK, TEC, TGFBR1, TGFBR2, TYK2, WEE1, ZAP70